# (11R)-dihydroartemisinic-aldehyde:NADP+ Delta11(13)-oxidoreductase
KEGG reaction R10075

Equation:
(11R)-Dihydroartemisinic aldehyde + NADP+ <=> Artemisinic aldehyde + NADPH + H+

Compounds:
  NADPH (C00005, C21H30N7O17P3)
  NADP+ (C00006, C21H29N7O17P3)
  H+ (C00080, H)
  Artemisinic aldehyde (C20308, C15H22O)
  (11R)-Dihydroartemisinic aldehyde (C20325, C15H24O)

Substrate-product pairs:
  NADPH / NADP+ (RC00001)
  Artemisinic aldehyde / (11R)-Dihydroartemisinic aldehyde (RC03045)

Enzymes:
  artemisinic aldehyde Delta11(13)-reductase (EC 1.3.1.92)

Cross-references:
  RHEA: 32886
